Organism: Streptococcus pyogenes serotype M28 (strain MGAS6180)

Sub-pathway: glycine from L-serine
Step 1 of 1: Serine hydroxymethyltransferase, gene glyA (M28_Spy0841), UniProt Q48TK6, EC 2.1.2.1
  (6R)-5,10-methylene-5,6,7,8-tetrahydrofolate + glycine + H2O = (6S)-5,6,7,8-tetrahydrofolate + L-serine [RHEA:15481]
  Cofactors: pyridoxal 5'-phosphate
  Location: Cytoplasm
  Evidence for the pathway: by sequence model

Pathway: glycine biosynthesis (amino-acid biosynthesis) in Streptococcus pyogenes serotype M28 (strain MGAS6180).
